IDH3A (isocitrate dehydrogenase 3 (NAD+) alpha)
Signalling relations curated in SPIKE. Organism: Homo sapiens.

- Interacts with: RCHY1 (IP) [PMID 16713569]; KPNA5 (IP) [PMID 16713569]; IDH3B (IP) [PMID 16713569]; KPNA6 (IP) [PMID 16713569]; IKBKG (Y2H) [PMID 14743216, 17145710]